Pathway: L-kynurenine degradation
Organism: Christiangramia forsetii (strain DSM 17595 / CGMCC 1.15422 / KT0803) (Gramella forsetii)

Class: Amino-acid degradation

Sub-pathway: L-alanine and anthranilate from L-kynurenine
Step 1 of 1: Kynureninase, gene kynU (GFO_2720), UniProt A0M4Y1, EC 3.7.1.3
  L-kynurenine + H2O = anthranilate + L-alanine + H(+) [RHEA:16813]
  3-hydroxy-L-kynurenine + H2O = 3-hydroxyanthranilate + L-alanine + H(+) [RHEA:25143]
  Cofactors: pyridoxal 5'-phosphate
  Evidence for the pathway: by sequence model
